CDP-diacylglycerol--glycerol-3-phosphate 3-phosphatidyltransferase, mitochondrial (gene PGS1, UniProt Q2KJ28, BMDBP00078) (part 14 of 16)

Organism: Bos taurus

Pathways
Cardiolipin Biosynthesis CL(20:4(5Z,8Z,11Z,14Z)/22:6(4Z,7Z,10Z,13Z,16Z,19Z)/22:5(4Z,7Z,10Z,13Z,16Z)/22:5(7Z,10Z,13Z,16Z,19Z)) (SMP0079992); Cardiolipin Biosynthesis CL(20:4(5Z,8Z,11Z,14Z)/22:6(4Z,7Z,10Z,13Z,16Z,19Z)/22:5(4Z,7Z,10Z,13Z,16Z)/22:6(4Z,7Z,10Z,13Z,16Z,19Z)) (SMP0079993); Cardiolipin Biosynthesis CL(20:4(5Z,8Z,11Z,14Z)/22:6(4Z,7Z,10Z,13Z,16Z,19Z)/22:5(7Z,10Z,13Z,16Z,19Z)/20:4(5Z,8Z,11Z,14Z)) (SMP0079994); Cardiolipin Biosynthesis CL(20:4(5Z,8Z,11Z,14Z)/22:6(4Z,7Z,10Z,13Z,16Z,19Z)/22:5(7Z,10Z,13Z,16Z,19Z)/22:5(4Z,7Z,10Z,13Z,16Z)) (SMP0079995); Cardiolipin Biosynthesis CL(20:4(5Z,8Z,11Z,14Z)/22:6(4Z,7Z,10Z,13Z,16Z,19Z)/22:5(7Z,10Z,13Z,16Z,19Z)/22:5(7Z,10Z,13Z,16Z,19Z)) (SMP0079996); Cardiolipin Biosynthesis CL(20:4(5Z,8Z,11Z,14Z)/22:6(4Z,7Z,10Z,13Z,16Z,19Z)/22:5(7Z,10Z,13Z,16Z,19Z)/22:6(4Z,7Z,10Z,13Z,16Z,19Z)) (SMP0079997); Cardiolipin Biosynthesis CL(20:4(5Z,8Z,11Z,14Z)/22:6(4Z,7Z,10Z,13Z,16Z,19Z)/22:6(4Z,7Z,10Z,13Z,16Z,19Z)/16:0) (SMP0079998); Cardiolipin Biosynthesis CL(20:4(5Z,8Z,11Z,14Z)/22:6(4Z,7Z,10Z,13Z,16Z,19Z)/22:6(4Z,7Z,10Z,13Z,16Z,19Z)/16:1(9Z)) (SMP0079999); Cardiolipin Biosynthesis CL(20:4(5Z,8Z,11Z,14Z)/22:6(4Z,7Z,10Z,13Z,16Z,19Z)/22:6(4Z,7Z,10Z,13Z,16Z,19Z)/18:0) (SMP0080000); Cardiolipin Biosynthesis CL(20:4(5Z,8Z,11Z,14Z)/22:6(4Z,7Z,10Z,13Z,16Z,19Z)/22:6(4Z,7Z,10Z,13Z,16Z,19Z)/18:1(11Z)) (SMP0080001); Cardiolipin Biosynthesis CL(20:4(5Z,8Z,11Z,14Z)/22:6(4Z,7Z,10Z,13Z,16Z,19Z)/22:6(4Z,7Z,10Z,13Z,16Z,19Z)/18:1(9Z)) (SMP0080002); Cardiolipin Biosynthesis CL(20:4(5Z,8Z,11Z,14Z)/22:6(4Z,7Z,10Z,13Z,16Z,19Z)/22:6(4Z,7Z,10Z,13Z,16Z,19Z)/18:2(9Z,12Z)) (SMP0080003); Cardiolipin Biosynthesis CL(20:4(5Z,8Z,11Z,14Z)/22:6(4Z,7Z,10Z,13Z,16Z,19Z)/22:6(4Z,7Z,10Z,13Z,16Z,19Z)/20:4(5Z,8Z,11Z,14Z)) (SMP0080004); Cardiolipin Biosynthesis CL(20:4(5Z,8Z,11Z,14Z)/22:6(4Z,7Z,10Z,13Z,16Z,19Z)/22:6(4Z,7Z,10Z,13Z,16Z,19Z)/22:5(4Z,7Z,10Z,13Z,16Z)) (SMP0080005); Cardiolipin Biosynthesis CL(20:4(5Z,8Z,11Z,14Z)/22:6(4Z,7Z,10Z,13Z,16Z,19Z)/22:6(4Z,7Z,10Z,13Z,16Z,19Z)/22:5(7Z,10Z,13Z,16Z,19Z)) (SMP0080006); Cardiolipin Biosynthesis CL(20:4(5Z,8Z,11Z,14Z)/22:6(4Z,7Z,10Z,13Z,16Z,19Z)/22:6(4Z,7Z,10Z,13Z,16Z,19Z)/22:6(4Z,7Z,10Z,13Z,16Z,19Z)) (SMP0080007); Cardiolipin Biosynthesis CL(20:4(8Z,11Z,14Z,17Z)/18:2(9Z,12Z)/18:2(9Z,12Z)/18:2(9Z,12Z)) (SMP0080008); Cardiolipin Biosynthesis CL(20:4(8Z,11Z,14Z,17Z)/20:1(11Z)/18:2(9Z,12Z)/18:2(9Z,12Z)) (SMP0080009); Cardiolipin Biosynthesis CL(20:4(8Z,11Z,14Z,17Z)/20:2(11Z,14Z)/18:2(9Z,12Z)/18:2(9Z,12Z)) (SMP0080010); Cardiolipin Biosynthesis CL(20:4(8Z,11Z,14Z,17Z)/20:3(5Z,8Z,11Z)/18:2(9Z,12Z)/16:1(9Z)) (SMP0080011); Cardiolipin Biosynthesis CL(20:4(8Z,11Z,14Z,17Z)/20:3(5Z,8Z,11Z)/18:2(9Z,12Z)/18:2(9Z,12Z)) (SMP0080012); Cardiolipin Biosynthesis CL(20:4(8Z,11Z,14Z,17Z)/20:3(8Z,11Z,14Z)/18:2(9Z,12Z)/16:1(9Z)) (SMP0080013); Cardiolipin Biosynthesis CL(20:4(8Z,11Z,14Z,17Z)/20:3(8Z,11Z,14Z)/18:2(9Z,12Z)/18:2(9Z,12Z)) (SMP0080014); Cardiolipin Biosynthesis CL(20:4(8Z,11Z,14Z,17Z)/20:4(5Z,8Z,11Z,14Z)/18:2(9Z,12Z)/16:0) (SMP0080015); Cardiolipin Biosynthesis CL(20:4(8Z,11Z,14Z,17Z)/20:4(8Z,11Z,14Z,17Z)/18:1(11Z)/18:1(11Z)) (SMP0080016); Cardiolipin Biosynthesis CL(20:4(8Z,11Z,14Z,17Z)/20:4(8Z,11Z,14Z,17Z)/18:1(9Z)/18:1(9Z)) (SMP0080017); Cardiolipin Biosynthesis CL(20:4(8Z,11Z,14Z,17Z)/20:4(8Z,11Z,14Z,17Z)/18:2(9Z,12Z)/16:0) (SMP0080018); Cardiolipin Biosynthesis CL(22:5(4Z,7Z,10Z,13Z,16Z)/16:0/22:5(4Z,7Z,10Z,13Z,16Z)/16:0) (SMP0080019); Cardiolipin Biosynthesis CL(22:5(4Z,7Z,10Z,13Z,16Z)/16:0/22:5(4Z,7Z,10Z,13Z,16Z)/16:1(9Z)) (SMP0080020); Cardiolipin Biosynthesis CL(22:5(4Z,7Z,10Z,13Z,16Z)/16:0/22:5(4Z,7Z,10Z,13Z,16Z)/18:0) (SMP0080021); Cardiolipin Biosynthesis CL(22:5(4Z,7Z,10Z,13Z,16Z)/16:0/22:5(4Z,7Z,10Z,13Z,16Z)/18:1(11Z)) (SMP0080022); Cardiolipin Biosynthesis CL(22:5(4Z,7Z,10Z,13Z,16Z)/16:0/22:5(4Z,7Z,10Z,13Z,16Z)/18:1(9Z)) (SMP0080023); Cardiolipin Biosynthesis CL(22:5(4Z,7Z,10Z,13Z,16Z)/16:0/22:5(4Z,7Z,10Z,13Z,16Z)/18:2(9Z,12Z)) (SMP0080024); Cardiolipin Biosynthesis CL(22:5(4Z,7Z,10Z,13Z,16Z)/16:0/22:5(4Z,7Z,10Z,13Z,16Z)/20:4(5Z,8Z,11Z,14Z)) (SMP0080025); Cardiolipin Biosynthesis CL(22:5(4Z,7Z,10Z,13Z,16Z)/16:0/22:5(4Z,7Z,10Z,13Z,16Z)/22:5(4Z,7Z,10Z,13Z,16Z)) (SMP0080026); Cardiolipin Biosynthesis CL(22:5(4Z,7Z,10Z,13Z,16Z)/16:0/22:5(4Z,7Z,10Z,13Z,16Z)/22:5(7Z,10Z,13Z,16Z,19Z)) (SMP0080027); Cardiolipin Biosynthesis CL(22:5(4Z,7Z,10Z,13Z,16Z)/16:0/22:5(4Z,7Z,10Z,13Z,16Z)/22:6(4Z,7Z,10Z,13Z,16Z,19Z)) (SMP0080028); Cardiolipin Biosynthesis CL(22:5(4Z,7Z,10Z,13Z,16Z)/16:0/22:5(7Z,10Z,13Z,16Z,19Z)/16:0) (SMP0080029); Cardiolipin Biosynthesis CL(22:5(4Z,7Z,10Z,13Z,16Z)/16:0/22:5(7Z,10Z,13Z,16Z,19Z)/16:1(9Z)) (SMP0080030); Cardiolipin Biosynthesis CL(22:5(4Z,7Z,10Z,13Z,16Z)/16:0/22:5(7Z,10Z,13Z,16Z,19Z)/18:0) (SMP0080031); Cardiolipin Biosynthesis CL(22:5(4Z,7Z,10Z,13Z,16Z)/16:0/22:5(7Z,10Z,13Z,16Z,19Z)/18:1(11Z)) (SMP0080032); Cardiolipin Biosynthesis CL(22:5(4Z,7Z,10Z,13Z,16Z)/16:0/22:5(7Z,10Z,13Z,16Z,19Z)/18:1(9Z)) (SMP0080033); Cardiolipin Biosynthesis CL(22:5(4Z,7Z,10Z,13Z,16Z)/16:0/22:5(7Z,10Z,13Z,16Z,19Z)/18:2(9Z,12Z)) (SMP0080034); Cardiolipin Biosynthesis CL(22:5(4Z,7Z,10Z,13Z,16Z)/16:0/22:5(7Z,10Z,13Z,16Z,19Z)/20:4(5Z,8Z,11Z,14Z)) (SMP0080035); Cardiolipin Biosynthesis CL(22:5(4Z,7Z,10Z,13Z,16Z)/16:0/22:5(7Z,10Z,13Z,16Z,19Z)/22:5(4Z,7Z,10Z,13Z,16Z)) (SMP0080036); Cardiolipin Biosynthesis CL(22:5(4Z,7Z,10Z,13Z,16Z)/16:0/22:5(7Z,10Z,13Z,16Z,19Z)/22:5(7Z,10Z,13Z,16Z,19Z)) (SMP0080037); Cardiolipin Biosynthesis CL(22:5(4Z,7Z,10Z,13Z,16Z)/16:0/22:5(7Z,10Z,13Z,16Z,19Z)/22:6(4Z,7Z,10Z,13Z,16Z,19Z)) (SMP0080038); Cardiolipin Biosynthesis CL(22:5(4Z,7Z,10Z,13Z,16Z)/16:0/22:6(4Z,7Z,10Z,13Z,16Z,19Z)/16:0) (SMP0080039); Cardiolipin Biosynthesis CL(22:5(4Z,7Z,10Z,13Z,16Z)/16:0/22:6(4Z,7Z,10Z,13Z,16Z,19Z)/22:5(4Z,7Z,10Z,13Z,16Z)) (SMP0080040); Cardiolipin Biosynthesis CL(22:5(4Z,7Z,10Z,13Z,16Z)/16:0/22:6(4Z,7Z,10Z,13Z,16Z,19Z)/22:5(7Z,10Z,13Z,16Z,19Z)) (SMP0080041); Cardiolipin Biosynthesis CL(22:5(4Z,7Z,10Z,13Z,16Z)/16:0/22:6(4Z,7Z,10Z,13Z,16Z,19Z)/22:6(4Z,7Z,10Z,13Z,16Z,19Z)) (SMP0080042); Cardiolipin Biosynthesis CL(22:5(4Z,7Z,10Z,13Z,16Z)/16:1(9Z)/22:5(4Z,7Z,10Z,13Z,16Z)/16:1(9Z)) (SMP0080043); Cardiolipin Biosynthesis CL(22:5(4Z,7Z,10Z,13Z,16Z)/16:1(9Z)/22:5(4Z,7Z,10Z,13Z,16Z)/18:1(11Z)) (SMP0080044); Cardiolipin Biosynthesis CL(22:5(4Z,7Z,10Z,13Z,16Z)/16:1(9Z)/22:5(4Z,7Z,10Z,13Z,16Z)/18:1(9Z)) (SMP0080045); Cardiolipin Biosynthesis CL(22:5(4Z,7Z,10Z,13Z,16Z)/16:1(9Z)/22:5(4Z,7Z,10Z,13Z,16Z)/18:2(9Z,12Z)) (SMP0080046); Cardiolipin Biosynthesis CL(22:5(4Z,7Z,10Z,13Z,16Z)/16:1(9Z)/22:5(4Z,7Z,10Z,13Z,16Z)/20:4(5Z,8Z,11Z,14Z)) (SMP0080047); Cardiolipin Biosynthesis CL(22:5(4Z,7Z,10Z,13Z,16Z)/16:1(9Z)/22:5(4Z,7Z,10Z,13Z,16Z)/22:5(4Z,7Z,10Z,13Z,16Z)) (SMP0080048); Cardiolipin Biosynthesis CL(22:5(4Z,7Z,10Z,13Z,16Z)/16:1(9Z)/22:5(4Z,7Z,10Z,13Z,16Z)/22:5(7Z,10Z,13Z,16Z,19Z)) (SMP0080049); Cardiolipin Biosynthesis CL(22:5(4Z,7Z,10Z,13Z,16Z)/16:1(9Z)/22:5(4Z,7Z,10Z,13Z,16Z)/22:6(4Z,7Z,10Z,13Z,16Z,19Z)) (SMP0080050); Cardiolipin Biosynthesis CL(22:5(4Z,7Z,10Z,13Z,16Z)/16:1(9Z)/22:5(7Z,10Z,13Z,16Z,19Z)/16:0) (SMP0080051); Cardiolipin Biosynthesis CL(22:5(4Z,7Z,10Z,13Z,16Z)/16:1(9Z)/22:5(7Z,10Z,13Z,16Z,19Z)/16:1(9Z)) (SMP0080052); Cardiolipin Biosynthesis CL(22:5(4Z,7Z,10Z,13Z,16Z)/16:1(9Z)/22:5(7Z,10Z,13Z,16Z,19Z)/18:0) (SMP0080053); Cardiolipin Biosynthesis CL(22:5(4Z,7Z,10Z,13Z,16Z)/16:1(9Z)/22:5(7Z,10Z,13Z,16Z,19Z)/18:1(11Z)) (SMP0080054); Cardiolipin Biosynthesis CL(22:5(4Z,7Z,10Z,13Z,16Z)/16:1(9Z)/22:5(7Z,10Z,13Z,16Z,19Z)/18:1(9Z)) (SMP0080055); Cardiolipin Biosynthesis CL(22:5(4Z,7Z,10Z,13Z,16Z)/16:1(9Z)/22:5(7Z,10Z,13Z,16Z,19Z)/18:2(9Z,12Z)) (SMP0080056); Cardiolipin Biosynthesis CL(22:5(4Z,7Z,10Z,13Z,16Z)/16:1(9Z)/22:5(7Z,10Z,13Z,16Z,19Z)/20:4(5Z,8Z,11Z,14Z)) (SMP0080057); Cardiolipin Biosynthesis CL(22:5(4Z,7Z,10Z,13Z,16Z)/16:1(9Z)/22:5(7Z,10Z,13Z,16Z,19Z)/22:5(4Z,7Z,10Z,13Z,16Z)) (SMP0080058); Cardiolipin Biosynthesis CL(22:5(4Z,7Z,10Z,13Z,16Z)/16:1(9Z)/22:5(7Z,10Z,13Z,16Z,19Z)/22:5(7Z,10Z,13Z,16Z,19Z)) (SMP0080059); Cardiolipin Biosynthesis CL(22:5(4Z,7Z,10Z,13Z,16Z)/16:1(9Z)/22:5(7Z,10Z,13Z,16Z,19Z)/22:6(4Z,7Z,10Z,13Z,16Z,19Z)) (SMP0080060); Cardiolipin Biosynthesis CL(22:5(4Z,7Z,10Z,13Z,16Z)/16:1(9Z)/22:6(4Z,7Z,10Z,13Z,16Z,19Z)/16:1(9Z)) (SMP0080061); Cardiolipin Biosynthesis CL(22:5(4Z,7Z,10Z,13Z,16Z)/16:1(9Z)/22:6(4Z,7Z,10Z,13Z,16Z,19Z)/22:5(4Z,7Z,10Z,13Z,16Z)) (SMP0080062); Cardiolipin Biosynthesis CL(22:5(4Z,7Z,10Z,13Z,16Z)/16:1(9Z)/22:6(4Z,7Z,10Z,13Z,16Z,19Z)/22:5(7Z,10Z,13Z,16Z,19Z)) (SMP0080063); Cardiolipin Biosynthesis CL(22:5(4Z,7Z,10Z,13Z,16Z)/16:1(9Z)/22:6(4Z,7Z,10Z,13Z,16Z,19Z)/22:6(4Z,7Z,10Z,13Z,16Z,19Z)) (SMP0080064); Cardiolipin Biosynthesis CL(22:5(4Z,7Z,10Z,13Z,16Z)/18:0/22:5(4Z,7Z,10Z,13Z,16Z)/16:1(9Z)) (SMP0080065); Cardiolipin Biosynthesis CL(22:5(4Z,7Z,10Z,13Z,16Z)/18:0/22:5(4Z,7Z,10Z,13Z,16Z)/18:0) (SMP0080066); Cardiolipin Biosynthesis CL(22:5(4Z,7Z,10Z,13Z,16Z)/18:0/22:5(4Z,7Z,10Z,13Z,16Z)/18:1(11Z)) (SMP0080067); Cardiolipin Biosynthesis CL(22:5(4Z,7Z,10Z,13Z,16Z)/18:0/22:5(4Z,7Z,10Z,13Z,16Z)/18:1(9Z)) (SMP0080068); Cardiolipin Biosynthesis CL(22:5(4Z,7Z,10Z,13Z,16Z)/18:0/22:5(4Z,7Z,10Z,13Z,16Z)/18:2(9Z,12Z)) (SMP0080069); Cardiolipin Biosynthesis CL(22:5(4Z,7Z,10Z,13Z,16Z)/18:0/22:5(4Z,7Z,10Z,13Z,16Z)/20:4(5Z,8Z,11Z,14Z)) (SMP0080070); Cardiolipin Biosynthesis CL(22:5(4Z,7Z,10Z,13Z,16Z)/18:0/22:5(4Z,7Z,10Z,13Z,16Z)/22:5(4Z,7Z,10Z,13Z,16Z)) (SMP0080071); Cardiolipin Biosynthesis CL(22:5(4Z,7Z,10Z,13Z,16Z)/18:0/22:5(4Z,7Z,10Z,13Z,16Z)/22:5(7Z,10Z,13Z,16Z,19Z)) (SMP0080072); Cardiolipin Biosynthesis CL(22:5(4Z,7Z,10Z,13Z,16Z)/18:0/22:5(4Z,7Z,10Z,13Z,16Z)/22:6(4Z,7Z,10Z,13Z,16Z,19Z)) (SMP0080073); Cardiolipin Biosynthesis CL(22:5(4Z,7Z,10Z,13Z,16Z)/18:0/22:5(7Z,10Z,13Z,16Z,19Z)/16:0) (SMP0080074); Cardiolipin Biosynthesis CL(22:5(4Z,7Z,10Z,13Z,16Z)/18:0/22:5(7Z,10Z,13Z,16Z,19Z)/16:1(9Z)) (SMP0080075); Cardiolipin Biosynthesis CL(22:5(4Z,7Z,10Z,13Z,16Z)/18:0/22:5(7Z,10Z,13Z,16Z,19Z)/18:0) (SMP0080076); Cardiolipin Biosynthesis CL(22:5(4Z,7Z,10Z,13Z,16Z)/18:0/22:5(7Z,10Z,13Z,16Z,19Z)/18:1(11Z)) (SMP0080077); Cardiolipin Biosynthesis CL(22:5(4Z,7Z,10Z,13Z,16Z)/18:0/22:5(7Z,10Z,13Z,16Z,19Z)/18:1(9Z)) (SMP0080078); Cardiolipin Biosynthesis CL(22:5(4Z,7Z,10Z,13Z,16Z)/18:0/22:5(7Z,10Z,13Z,16Z,19Z)/18:2(9Z,12Z)) (SMP0080079); Cardiolipin Biosynthesis CL(22:5(4Z,7Z,10Z,13Z,16Z)/18:0/22:5(7Z,10Z,13Z,16Z,19Z)/20:4(5Z,8Z,11Z,14Z)) (SMP0080080); Cardiolipin Biosynthesis CL(22:5(4Z,7Z,10Z,13Z,16Z)/18:0/22:5(7Z,10Z,13Z,16Z,19Z)/22:5(4Z,7Z,10Z,13Z,16Z)) (SMP0080081); Cardiolipin Biosynthesis CL(22:5(4Z,7Z,10Z,13Z,16Z)/18:0/22:5(7Z,10Z,13Z,16Z,19Z)/22:5(7Z,10Z,13Z,16Z,19Z)) (SMP0080082); Cardiolipin Biosynthesis CL(22:5(4Z,7Z,10Z,13Z,16Z)/18:0/22:5(7Z,10Z,13Z,16Z,19Z)/22:6(4Z,7Z,10Z,13Z,16Z,19Z)) (SMP0080083); Cardiolipin Biosynthesis CL(22:5(4Z,7Z,10Z,13Z,16Z)/18:0/22:6(4Z,7Z,10Z,13Z,16Z,19Z)/18:0) (SMP0080084); Cardiolipin Biosynthesis CL(22:5(4Z,7Z,10Z,13Z,16Z)/18:0/22:6(4Z,7Z,10Z,13Z,16Z,19Z)/22:5(4Z,7Z,10Z,13Z,16Z)) (SMP0080085); Cardiolipin Biosynthesis CL(22:5(4Z,7Z,10Z,13Z,16Z)/18:0/22:6(4Z,7Z,10Z,13Z,16Z,19Z)/22:5(7Z,10Z,13Z,16Z,19Z)) (SMP0080086); Cardiolipin Biosynthesis CL(22:5(4Z,7Z,10Z,13Z,16Z)/18:0/22:6(4Z,7Z,10Z,13Z,16Z,19Z)/22:6(4Z,7Z,10Z,13Z,16Z,19Z)) (SMP0080087); Cardiolipin Biosynthesis CL(22:5(4Z,7Z,10Z,13Z,16Z)/18:1(11Z)/22:5(4Z,7Z,10Z,13Z,16Z)/18:1(11Z)) (SMP0080088); Cardiolipin Biosynthesis CL(22:5(4Z,7Z,10Z,13Z,16Z)/18:1(11Z)/22:5(4Z,7Z,10Z,13Z,16Z)/18:1(9Z)) (SMP0080089); Cardiolipin Biosynthesis CL(22:5(4Z,7Z,10Z,13Z,16Z)/18:1(11Z)/22:5(4Z,7Z,10Z,13Z,16Z)/18:2(9Z,12Z)) (SMP0080090); Cardiolipin Biosynthesis CL(22:5(4Z,7Z,10Z,13Z,16Z)/18:1(11Z)/22:5(4Z,7Z,10Z,13Z,16Z)/20:4(5Z,8Z,11Z,14Z)) (SMP0080091); Cardiolipin Biosynthesis CL(22:5(4Z,7Z,10Z,13Z,16Z)/18:1(11Z)/22:5(4Z,7Z,10Z,13Z,16Z)/22:5(4Z,7Z,10Z,13Z,16Z)) (SMP0080092); Cardiolipin Biosynthesis CL(22:5(4Z,7Z,10Z,13Z,16Z)/18:1(11Z)/22:5(4Z,7Z,10Z,13Z,16Z)/22:5(7Z,10Z,13Z,16Z,19Z)) (SMP0080093); Cardiolipin Biosynthesis CL(22:5(4Z,7Z,10Z,13Z,16Z)/18:1(11Z)/22:5(4Z,7Z,10Z,13Z,16Z)/22:6(4Z,7Z,10Z,13Z,16Z,19Z)) (SMP0080094); Cardiolipin Biosynthesis CL(22:5(4Z,7Z,10Z,13Z,16Z)/18:1(11Z)/22:5(7Z,10Z,13Z,16Z,19Z)/16:0) (SMP0080095); Cardiolipin Biosynthesis CL(22:5(4Z,7Z,10Z,13Z,16Z)/18:1(11Z)/22:5(7Z,10Z,13Z,16Z,19Z)/16:1(9Z)) (SMP0080096); Cardiolipin Biosynthesis CL(22:5(4Z,7Z,10Z,13Z,16Z)/18:1(11Z)/22:5(7Z,10Z,13Z,16Z,19Z)/18:0) (SMP0080097); Cardiolipin Biosynthesis CL(22:5(4Z,7Z,10Z,13Z,16Z)/18:1(11Z)/22:5(7Z,10Z,13Z,16Z,19Z)/18:1(11Z)) (SMP0080098); Cardiolipin Biosynthesis CL(22:5(4Z,7Z,10Z,13Z,16Z)/18:1(11Z)/22:5(7Z,10Z,13Z,16Z,19Z)/18:1(9Z)) (SMP0080099); Cardiolipin Biosynthesis CL(22:5(4Z,7Z,10Z,13Z,16Z)/18:1(11Z)/22:5(7Z,10Z,13Z,16Z,19Z)/18:2(9Z,12Z)) (SMP0080100); Cardiolipin Biosynthesis CL(22:5(4Z,7Z,10Z,13Z,16Z)/18:1(11Z)/22:5(7Z,10Z,13Z,16Z,19Z)/20:4(5Z,8Z,11Z,14Z)) (SMP0080101); Cardiolipin Biosynthesis CL(22:5(4Z,7Z,10Z,13Z,16Z)/18:1(11Z)/22:5(7Z,10Z,13Z,16Z,19Z)/22:5(4Z,7Z,10Z,13Z,16Z)) (SMP0080102); Cardiolipin Biosynthesis CL(22:5(4Z,7Z,10Z,13Z,16Z)/18:1(11Z)/22:5(7Z,10Z,13Z,16Z,19Z)/22:5(7Z,10Z,13Z,16Z,19Z)) (SMP0080103); Cardiolipin Biosynthesis CL(22:5(4Z,7Z,10Z,13Z,16Z)/18:1(11Z)/22:5(7Z,10Z,13Z,16Z,19Z)/22:6(4Z,7Z,10Z,13Z,16Z,19Z)) (SMP0080104); Cardiolipin Biosynthesis CL(22:5(4Z,7Z,10Z,13Z,16Z)/18:1(11Z)/22:6(4Z,7Z,10Z,13Z,16Z,19Z)/18:1(11Z)) (SMP0080105); Cardiolipin Biosynthesis CL(22:5(4Z,7Z,10Z,13Z,16Z)/18:1(11Z)/22:6(4Z,7Z,10Z,13Z,16Z,19Z)/18:1(9Z)) (SMP0080106); Cardiolipin Biosynthesis CL(22:5(4Z,7Z,10Z,13Z,16Z)/18:1(11Z)/22:6(4Z,7Z,10Z,13Z,16Z,19Z)/22:5(4Z,7Z,10Z,13Z,16Z)) (SMP0080107); Cardiolipin Biosynthesis CL(22:5(4Z,7Z,10Z,13Z,16Z)/18:1(11Z)/22:6(4Z,7Z,10Z,13Z,16Z,19Z)/22:5(7Z,10Z,13Z,16Z,19Z)) (SMP0080108); Cardiolipin Biosynthesis CL(22:5(4Z,7Z,10Z,13Z,16Z)/18:1(11Z)/22:6(4Z,7Z,10Z,13Z,16Z,19Z)/22:6(4Z,7Z,10Z,13Z,16Z,19Z)) (SMP0080109); Cardiolipin Biosynthesis CL(22:5(4Z,7Z,10Z,13Z,16Z)/18:1(9Z)/22:5(4Z,7Z,10Z,13Z,16Z)/18:1(9Z)) (SMP0080110); Cardiolipin Biosynthesis CL(22:5(4Z,7Z,10Z,13Z,16Z)/18:1(9Z)/22:5(4Z,7Z,10Z,13Z,16Z)/18:2(9Z,12Z)) (SMP0080111); Cardiolipin Biosynthesis CL(22:5(4Z,7Z,10Z,13Z,16Z)/18:1(9Z)/22:5(4Z,7Z,10Z,13Z,16Z)/20:4(5Z,8Z,11Z,14Z)) (SMP0080112); Cardiolipin Biosynthesis CL(22:5(4Z,7Z,10Z,13Z,16Z)/18:1(9Z)/22:5(4Z,7Z,10Z,13Z,16Z)/22:5(4Z,7Z,10Z,13Z,16Z)) (SMP0080113); Cardiolipin Biosynthesis CL(22:5(4Z,7Z,10Z,13Z,16Z)/18:1(9Z)/22:5(4Z,7Z,10Z,13Z,16Z)/22:5(7Z,10Z,13Z,16Z,19Z)) (SMP0080114); Cardiolipin Biosynthesis CL(22:5(4Z,7Z,10Z,13Z,16Z)/18:1(9Z)/22:5(4Z,7Z,10Z,13Z,16Z)/22:6(4Z,7Z,10Z,13Z,16Z,19Z)) (SMP0080115); Cardiolipin Biosynthesis CL(22:5(4Z,7Z,10Z,13Z,16Z)/18:1(9Z)/22:5(7Z,10Z,13Z,16Z,19Z)/16:0) (SMP0080116); Cardiolipin Biosynthesis CL(22:5(4Z,7Z,10Z,13Z,16Z)/18:1(9Z)/22:5(7Z,10Z,13Z,16Z,19Z)/16:1(9Z)) (SMP0080117); Cardiolipin Biosynthesis CL(22:5(4Z,7Z,10Z,13Z,16Z)/18:1(9Z)/22:5(7Z,10Z,13Z,16Z,19Z)/18:0) (SMP0080118); Cardiolipin Biosynthesis CL(22:5(4Z,7Z,10Z,13Z,16Z)/18:1(9Z)/22:5(7Z,10Z,13Z,16Z,19Z)/18:1(11Z)) (SMP0080119); Cardiolipin Biosynthesis CL(22:5(4Z,7Z,10Z,13Z,16Z)/18:1(9Z)/22:5(7Z,10Z,13Z,16Z,19Z)/18:1(9Z)) (SMP0080120); Cardiolipin Biosynthesis CL(22:5(4Z,7Z,10Z,13Z,16Z)/18:1(9Z)/22:5(7Z,10Z,13Z,16Z,19Z)/18:2(9Z,12Z)) (SMP0080121); Cardiolipin Biosynthesis CL(22:5(4Z,7Z,10Z,13Z,16Z)/18:1(9Z)/22:5(7Z,10Z,13Z,16Z,19Z)/20:4(5Z,8Z,11Z,14Z)) (SMP0080122); Cardiolipin Biosynthesis CL(22:5(4Z,7Z,10Z,13Z,16Z)/18:1(9Z)/22:5(7Z,10Z,13Z,16Z,19Z)/22:5(4Z,7Z,10Z,13Z,16Z)) (SMP0080123); Cardiolipin Biosynthesis CL(22:5(4Z,7Z,10Z,13Z,16Z)/18:1(9Z)/22:5(7Z,10Z,13Z,16Z,19Z)/22:5(7Z,10Z,13Z,16Z,19Z)) (SMP0080124); Cardiolipin Biosynthesis CL(22:5(4Z,7Z,10Z,13Z,16Z)/18:1(9Z)/22:5(7Z,10Z,13Z,16Z,19Z)/22:6(4Z,7Z,10Z,13Z,16Z,19Z)) (SMP0080125); Cardiolipin Biosynthesis CL(22:5(4Z,7Z,10Z,13Z,16Z)/18:1(9Z)/22:6(4Z,7Z,10Z,13Z,16Z,19Z)/18:1(11Z)) (SMP0080126); Cardiolipin Biosynthesis CL(22:5(4Z,7Z,10Z,13Z,16Z)/18:1(9Z)/22:6(4Z,7Z,10Z,13Z,16Z,19Z)/18:1(9Z)) (SMP0080127); Cardiolipin Biosynthesis CL(22:5(4Z,7Z,10Z,13Z,16Z)/18:1(9Z)/22:6(4Z,7Z,10Z,13Z,16Z,19Z)/22:5(4Z,7Z,10Z,13Z,16Z)) (SMP0080128); Cardiolipin Biosynthesis CL(22:5(4Z,7Z,10Z,13Z,16Z)/18:1(9Z)/22:6(4Z,7Z,10Z,13Z,16Z,19Z)/22:5(7Z,10Z,13Z,16Z,19Z)) (SMP0080129); Cardiolipin Biosynthesis CL(22:5(4Z,7Z,10Z,13Z,16Z)/18:1(9Z)/22:6(4Z,7Z,10Z,13Z,16Z,19Z)/22:6(4Z,7Z,10Z,13Z,16Z,19Z)) (SMP0080130); Cardiolipin Biosynthesis CL(22:5(4Z,7Z,10Z,13Z,16Z)/18:2(9Z,12Z)/18:2(9Z,12Z)/18:1(11Z)) (SMP0080131); Cardiolipin Biosynthesis CL(22:5(4Z,7Z,10Z,13Z,16Z)/18:2(9Z,12Z)/18:2(9Z,12Z)/18:1(9Z)) (SMP0080132); Cardiolipin Biosynthesis CL(22:5(4Z,7Z,10Z,13Z,16Z)/18:2(9Z,12Z)/22:5(4Z,7Z,10Z,13Z,16Z)/18:2(9Z,12Z)) (SMP0080133); Cardiolipin Biosynthesis CL(22:5(4Z,7Z,10Z,13Z,16Z)/18:2(9Z,12Z)/22:5(4Z,7Z,10Z,13Z,16Z)/20:4(5Z,8Z,11Z,14Z)) (SMP0080134); Cardiolipin Biosynthesis CL(22:5(4Z,7Z,10Z,13Z,16Z)/18:2(9Z,12Z)/22:5(4Z,7Z,10Z,13Z,16Z)/22:5(4Z,7Z,10Z,13Z,16Z)) (SMP0080135); Cardiolipin Biosynthesis CL(22:5(4Z,7Z,10Z,13Z,16Z)/18:2(9Z,12Z)/22:5(4Z,7Z,10Z,13Z,16Z)/22:5(7Z,10Z,13Z,16Z,19Z)) (SMP0080136); Cardiolipin Biosynthesis CL(22:5(4Z,7Z,10Z,13Z,16Z)/18:2(9Z,12Z)/22:5(4Z,7Z,10Z,13Z,16Z)/22:6(4Z,7Z,10Z,13Z,16Z,19Z)) (SMP0080137); Cardiolipin Biosynthesis CL(22:5(4Z,7Z,10Z,13Z,16Z)/18:2(9Z,12Z)/22:5(7Z,10Z,13Z,16Z,19Z)/16:0) (SMP0080138); Cardiolipin Biosynthesis CL(22:5(4Z,7Z,10Z,13Z,16Z)/18:2(9Z,12Z)/22:5(7Z,10Z,13Z,16Z,19Z)/16:1(9Z)) (SMP0080139); Cardiolipin Biosynthesis CL(22:5(4Z,7Z,10Z,13Z,16Z)/18:2(9Z,12Z)/22:5(7Z,10Z,13Z,16Z,19Z)/18:0) (SMP0080140); Cardiolipin Biosynthesis CL(22:5(4Z,7Z,10Z,13Z,16Z)/18:2(9Z,12Z)/22:5(7Z,10Z,13Z,16Z,19Z)/18:1(11Z)) (SMP0080141); Cardiolipin Biosynthesis CL(22:5(4Z,7Z,10Z,13Z,16Z)/18:2(9Z,12Z)/22:5(7Z,10Z,13Z,16Z,19Z)/18:1(9Z)) (SMP0080142); Cardiolipin Biosynthesis CL(22:5(4Z,7Z,10Z,13Z,16Z)/18:2(9Z,12Z)/22:5(7Z,10Z,13Z,16Z,19Z)/18:2(9Z,12Z)) (SMP0080143); Cardiolipin Biosynthesis CL(22:5(4Z,7Z,10Z,13Z,16Z)/18:2(9Z,12Z)/22:5(7Z,10Z,13Z,16Z,19Z)/20:4(5Z,8Z,11Z,14Z)) (SMP0080144); Cardiolipin Biosynthesis CL(22:5(4Z,7Z,10Z,13Z,16Z)/18:2(9Z,12Z)/22:5(7Z,10Z,13Z,16Z,19Z)/22:5(4Z,7Z,10Z,13Z,16Z)) (SMP0080145); Cardiolipin Biosynthesis CL(22:5(4Z,7Z,10Z,13Z,16Z)/18:2(9Z,12Z)/22:5(7Z,10Z,13Z,16Z,19Z)/22:5(7Z,10Z,13Z,16Z,19Z)) (SMP0080146); Cardiolipin Biosynthesis CL(22:5(4Z,7Z,10Z,13Z,16Z)/18:2(9Z,12Z)/22:5(7Z,10Z,13Z,16Z,19Z)/22:6(4Z,7Z,10Z,13Z,16Z,19Z)) (SMP0080147); Cardiolipin Biosynthesis CL(22:5(4Z,7Z,10Z,13Z,16Z)/18:2(9Z,12Z)/22:6(4Z,7Z,10Z,13Z,16Z,19Z)/18:2(9Z,12Z)) (SMP0080148); Cardiolipin Biosynthesis CL(22:5(4Z,7Z,10Z,13Z,16Z)/18:2(9Z,12Z)/22:6(4Z,7Z,10Z,13Z,16Z,19Z)/22:5(4Z,7Z,10Z,13Z,16Z)) (SMP0080149); Cardiolipin Biosynthesis CL(22:5(4Z,7Z,10Z,13Z,16Z)/18:2(9Z,12Z)/22:6(4Z,7Z,10Z,13Z,16Z,19Z)/22:5(7Z,10Z,13Z,16Z,19Z)) (SMP0080150); Cardiolipin Biosynthesis CL(22:5(4Z,7Z,10Z,13Z,16Z)/18:2(9Z,12Z)/22:6(4Z,7Z,10Z,13Z,16Z,19Z)/22:6(4Z,7Z,10Z,13Z,16Z,19Z)) (SMP0080151); Cardiolipin Biosynthesis CL(22:5(4Z,7Z,10Z,13Z,16Z)/20:4(5Z,8Z,11Z,14Z)/22:5(4Z,7Z,10Z,13Z,16Z)/20:4(5Z,8Z,11Z,14Z)) (SMP0080152); Cardiolipin Biosynthesis CL(22:5(4Z,7Z,10Z,13Z,16Z)/20:4(5Z,8Z,11Z,14Z)/22:5(4Z,7Z,10Z,13Z,16Z)/22:5(4Z,7Z,10Z,13Z,16Z)) (SMP0080153); Cardiolipin Biosynthesis CL(22:5(4Z,7Z,10Z,13Z,16Z)/20:4(5Z,8Z,11Z,14Z)/22:5(4Z,7Z,10Z,13Z,16Z)/22:5(7Z,10Z,13Z,16Z,19Z)) (SMP0080154); Cardiolipin Biosynthesis CL(22:5(4Z,7Z,10Z,13Z,16Z)/20:4(5Z,8Z,11Z,14Z)/22:5(4Z,7Z,10Z,13Z,16Z)/22:6(4Z,7Z,10Z,13Z,16Z,19Z)) (SMP0080155); Cardiolipin Biosynthesis CL(22:5(4Z,7Z,10Z,13Z,16Z)/20:4(5Z,8Z,11Z,14Z)/22:5(7Z,10Z,13Z,16Z,19Z)/16:0) (SMP0080156); Cardiolipin Biosynthesis CL(22:5(4Z,7Z,10Z,13Z,16Z)/20:4(5Z,8Z,11Z,14Z)/22:5(7Z,10Z,13Z,16Z,19Z)/16:1(9Z)) (SMP0080157); Cardiolipin Biosynthesis CL(22:5(4Z,7Z,10Z,13Z,16Z)/20:4(5Z,8Z,11Z,14Z)/22:5(7Z,10Z,13Z,16Z,19Z)/18:0) (SMP0080158); Cardiolipin Biosynthesis CL(22:5(4Z,7Z,10Z,13Z,16Z)/20:4(5Z,8Z,11Z,14Z)/22:5(7Z,10Z,13Z,16Z,19Z)/18:1(11Z)) (SMP0080159); Cardiolipin Biosynthesis CL(22:5(4Z,7Z,10Z,13Z,16Z)/20:4(5Z,8Z,11Z,14Z)/22:5(7Z,10Z,13Z,16Z,19Z)/18:1(9Z)) (SMP0080160); Cardiolipin Biosynthesis CL(22:5(4Z,7Z,10Z,13Z,16Z)/20:4(5Z,8Z,11Z,14Z)/22:5(7Z,10Z,13Z,16Z,19Z)/18:2(9Z,12Z)) (SMP0080161); Cardiolipin Biosynthesis CL(22:5(4Z,7Z,10Z,13Z,16Z)/20:4(5Z,8Z,11Z,14Z)/22:5(7Z,10Z,13Z,16Z,19Z)/20:4(5Z,8Z,11Z,14Z)) (SMP0080162); Cardiolipin Biosynthesis CL(22:5(4Z,7Z,10Z,13Z,16Z)/20:4(5Z,8Z,11Z,14Z)/22:5(7Z,10Z,13Z,16Z,19Z)/22:5(4Z,7Z,10Z,13Z,16Z)) (SMP0080163); Cardiolipin Biosynthesis CL(22:5(4Z,7Z,10Z,13Z,16Z)/20:4(5Z,8Z,11Z,14Z)/22:5(7Z,10Z,13Z,16Z,19Z)/22:5(7Z,10Z,13Z,16Z,19Z)) (SMP0080164); Cardiolipin Biosynthesis CL(22:5(4Z,7Z,10Z,13Z,16Z)/20:4(5Z,8Z,11Z,14Z)/22:5(7Z,10Z,13Z,16Z,19Z)/22:6(4Z,7Z,10Z,13Z,16Z,19Z)) (SMP0080165); Cardiolipin Biosynthesis CL(22:5(4Z,7Z,10Z,13Z,16Z)/20:4(5Z,8Z,11Z,14Z)/22:6(4Z,7Z,10Z,13Z,16Z,19Z)/20:4(5Z,8Z,11Z,14Z)) (SMP0080166); Cardiolipin Biosynthesis CL(22:5(4Z,7Z,10Z,13Z,16Z)/20:4(5Z,8Z,11Z,14Z)/22:6(4Z,7Z,10Z,13Z,16Z,19Z)/22:5(4Z,7Z,10Z,13Z,16Z)) (SMP0080167); Cardiolipin Biosynthesis CL(22:5(4Z,7Z,10Z,13Z,16Z)/20:4(5Z,8Z,11Z,14Z)/22:6(4Z,7Z,10Z,13Z,16Z,19Z)/22:5(7Z,10Z,13Z,16Z,19Z)) (SMP0080168); Cardiolipin Biosynthesis CL(22:5(4Z,7Z,10Z,13Z,16Z)/20:4(5Z,8Z,11Z,14Z)/22:6(4Z,7Z,10Z,13Z,16Z,19Z)/22:6(4Z,7Z,10Z,13Z,16Z,19Z)) (SMP0080169); Cardiolipin Biosynthesis CL(22:5(4Z,7Z,10Z,13Z,16Z)/22:5(4Z,7Z,10Z,13Z,16Z)/22:5(4Z,7Z,10Z,13Z,16Z)/22:5(4Z,7Z,10Z,13Z,16Z)) (SMP0080170); Cardiolipin Biosynthesis CL(22:5(4Z,7Z,10Z,13Z,16Z)/22:5(4Z,7Z,10Z,13Z,16Z)/22:5(4Z,7Z,10Z,13Z,16Z)/22:5(7Z,10Z,13Z,16Z,19Z)) (SMP0080171); Cardiolipin Biosynthesis CL(22:5(4Z,7Z,10Z,13Z,16Z)/22:5(4Z,7Z,10Z,13Z,16Z)/22:5(4Z,7Z,10Z,13Z,16Z)/22:6(4Z,7Z,10Z,13Z,16Z,19Z)) (SMP0080172); Cardiolipin Biosynthesis CL(22:5(4Z,7Z,10Z,13Z,16Z)/22:5(4Z,7Z,10Z,13Z,16Z)/22:5(7Z,10Z,13Z,16Z,19Z)/16:0) (SMP0080173); Cardiolipin Biosynthesis CL(22:5(4Z,7Z,10Z,13Z,16Z)/22:5(4Z,7Z,10Z,13Z,16Z)/22:5(7Z,10Z,13Z,16Z,19Z)/16:1(9Z)) (SMP0080174); Cardiolipin Biosynthesis CL(22:5(4Z,7Z,10Z,13Z,16Z)/22:5(4Z,7Z,10Z,13Z,16Z)/22:5(7Z,10Z,13Z,16Z,19Z)/18:0) (SMP0080175); Cardiolipin Biosynthesis CL(22:5(4Z,7Z,10Z,13Z,16Z)/22:5(4Z,7Z,10Z,13Z,16Z)/22:5(7Z,10Z,13Z,16Z,19Z)/18:1(11Z)) (SMP0080176); Cardiolipin Biosynthesis CL(22:5(4Z,7Z,10Z,13Z,16Z)/22:5(4Z,7Z,10Z,13Z,16Z)/22:5(7Z,10Z,13Z,16Z,19Z)/18:1(9Z)) (SMP0080177); Cardiolipin Biosynthesis CL(22:5(4Z,7Z,10Z,13Z,16Z)/22:5(4Z,7Z,10Z,13Z,16Z)/22:5(7Z,10Z,13Z,16Z,19Z)/18:2(9Z,12Z)) (SMP0080178); Cardiolipin Biosynthesis CL(22:5(4Z,7Z,10Z,13Z,16Z)/22:5(4Z,7Z,10Z,13Z,16Z)/22:5(7Z,10Z,13Z,16Z,19Z)/20:4(5Z,8Z,11Z,14Z)) (SMP0080179); Cardiolipin Biosynthesis CL(22:5(4Z,7Z,10Z,13Z,16Z)/22:5(4Z,7Z,10Z,13Z,16Z)/22:5(7Z,10Z,13Z,16Z,19Z)/22:5(4Z,7Z,10Z,13Z,16Z)) (SMP0080180); Cardiolipin Biosynthesis CL(22:5(4Z,7Z,10Z,13Z,16Z)/22:5(4Z,7Z,10Z,13Z,16Z)/22:5(7Z,10Z,13Z,16Z,19Z)/22:5(7Z,10Z,13Z,16Z,19Z)) (SMP0080181); Cardiolipin Biosynthesis CL(22:5(4Z,7Z,10Z,13Z,16Z)/22:5(4Z,7Z,10Z,13Z,16Z)/22:5(7Z,10Z,13Z,16Z,19Z)/22:6(4Z,7Z,10Z,13Z,16Z,19Z)) (SMP0080182); Cardiolipin Biosynthesis CL(22:5(4Z,7Z,10Z,13Z,16Z)/22:5(4Z,7Z,10Z,13Z,16Z)/22:6(4Z,7Z,10Z,13Z,16Z,19Z)/16:0) (SMP0080183); Cardiolipin Biosynthesis CL(22:5(4Z,7Z,10Z,13Z,16Z)/22:5(4Z,7Z,10Z,13Z,16Z)/22:6(4Z,7Z,10Z,13Z,16Z,19Z)/16:1(9Z)) (SMP0080184); Cardiolipin Biosynthesis CL(22:5(4Z,7Z,10Z,13Z,16Z)/22:5(4Z,7Z,10Z,13Z,16Z)/22:6(4Z,7Z,10Z,13Z,16Z,19Z)/18:0) (SMP0080185); Cardiolipin Biosynthesis CL(22:5(4Z,7Z,10Z,13Z,16Z)/22:5(4Z,7Z,10Z,13Z,16Z)/22:6(4Z,7Z,10Z,13Z,16Z,19Z)/18:1(11Z)) (SMP0080186); Cardiolipin Biosynthesis CL(22:5(4Z,7Z,10Z,13Z,16Z)/22:5(4Z,7Z,10Z,13Z,16Z)/22:6(4Z,7Z,10Z,13Z,16Z,19Z)/18:1(9Z)) (SMP0080187); Cardiolipin Biosynthesis CL(22:5(4Z,7Z,10Z,13Z,16Z)/22:5(4Z,7Z,10Z,13Z,16Z)/22:6(4Z,7Z,10Z,13Z,16Z,19Z)/18:2(9Z,12Z)) (SMP0080188); Cardiolipin Biosynthesis CL(22:5(4Z,7Z,10Z,13Z,16Z)/22:5(4Z,7Z,10Z,13Z,16Z)/22:6(4Z,7Z,10Z,13Z,16Z,19Z)/20:4(5Z,8Z,11Z,14Z)) (SMP0080189); Cardiolipin Biosynthesis CL(22:5(4Z,7Z,10Z,13Z,16Z)/22:5(4Z,7Z,10Z,13Z,16Z)/22:6(4Z,7Z,10Z,13Z,16Z,19Z)/22:5(4Z,7Z,10Z,13Z,16Z)) (SMP0080190); Cardiolipin Biosynthesis CL(22:5(4Z,7Z,10Z,13Z,16Z)/22:5(4Z,7Z,10Z,13Z,16Z)/22:6(4Z,7Z,10Z,13Z,16Z,19Z)/22:5(7Z,10Z,13Z,16Z,19Z)) (SMP0080191)